Exchange and demand reactions in an unnamed organism
Subsystem of Smallbone2009_FBAmodel_GeometricPerspective (BioModels MODEL1105180000), a genome-scale metabolic model of an unnamed organism. It holds 2 reactions.

Boundary reactions, cell, enters the system: A.

Boundary reactions, cell, both ways: B.